demalonyl thyrsiflorin A
Homo sapiens, Comparative Toxicogenomics Database, MeSH C524257

Demalonyl thyrsiflorin A results in increased expression of protein:
- BAX, CASP9 (PMID 29262311)

Demalonyl thyrsiflorin A results in decreased expression of protein:
- BCL2 (PMID 29262311)

Demalonyl thyrsiflorin A results in increased activity of protein:
- CASP3 (PMID 29262311)

Effects on cell and tissue processes:
- demalonyl thyrsiflorin A results in increased apoptotic process, in Skin, Cell Line, Tumor (PMID 29262311)
- demalonyl thyrsiflorin A results in decreased cell growth, in Skin, Cell Line, Tumor (PMID 29262311)
- Acetylcysteine inhibits the reaction [demalonyl thyrsiflorin A results in increased cellular response to DNA damage stimulus], in Skin, Cell Line, Tumor (PMID 29262311)
- demalonyl thyrsiflorin A results in increased cellular response to DNA damage stimulus, in Skin, Cell Line, Tumor (PMID 29262311)
- demalonyl thyrsiflorin A results in increased reactive oxygen species biosynthetic process, in Skin, Cell Line, Tumor (PMID 29262311)
